Reaction: Reduced glutathione + 1-Nitronaphthalene-5,6-oxide <-> 1-Nitro-5-glutathionyl-6-hydroxy-5,6-dihydronaphthalene (SABIO-RK)